Pathway figure: Thyroid hormones pathway (red, up-regulated)
Paper: Driver pattern identification over the gene co-expression of drug response in ovarian cancer by integrating high throughput genomics data. Xinguo Lu, et al. Sci Rep. 2017;7:16188. PMC5700962, F10
Text mining of the figure suggests these Homo sapiens genes: SRC, TRA, GATA4, HIF1A, MDM2, RHEB, PFKFB2, BAD, PFKP

Caption: Thyroid hormones pathway (red, up-regulated). BRCA1 and FGF22 are enriched in this pathway.
